SEC28 (SGD:S000001338)
Organism: Saccharomyces cerevisiae S288C
Type: Gene Ontology causal activity model

Annotated activities:
- SEC28 acts in vesicle coat assembly [PMID 9463377]
- SEC28 acts in endoplasmic reticulum to Golgi vesicle-mediated transport [PMID 10532354]
- SEC28 acts in late endosome to vacuole transport via multivesicular body sorting pathway [PMID 17101773]
- SEC28 has promoter-specific chromatin binding; input ENO2 [PMID 27184763]
Other statements:
- SEC28 (part of COPI vesicle coat) [PMID 21435344]